MNXR132369: reaction in the MetaNetX namespace

Reaction: N-[(R)-3-Hydroxybutyryl]-2,3-diaminopropionyl-L-leucyl-D-leucyl-L-valyl-L-aspartyl-D-leucyl-L-leucine (MNXM168409) + N-acetylcysteamine (MNXM63546) = N-[(R)-3-Hydroxybutyryl]-2,3-diaminopropionyl-L-leucyl-D-leucyl-L-valyl-L-aspartyl-D-leucyl-L-leucyl-N-acetylcysteamine thioester (MNXM168410) + H2O (WATER)
Not balanced or not checked.
Compounds:
- N-[(R)-3-Hydroxybutyryl]-2,3-diaminopropionyl-L-leucyl-D-leucyl-L-valyl-L-aspartyl-D-leucyl-L-leucine (MNXM168409; sabiorkM:29475)
- N-acetylcysteamine (MNXM63546; chebi:74410), C4H9NOS, charge 0, SMILES CC(=O)NCCS
- N-[(R)-3-Hydroxybutyryl]-2,3-diaminopropionyl-L-leucyl-D-leucyl-L-valyl-L-aspartyl-D-leucyl-L-leucyl-N-acetylcysteamine thioester (MNXM168410; sabiorkM:29476)
- H2O (WATER; mnx:WATER), H2O, charge 0, SMILES [H]O[H]
EC numbers: 3.1.2

The same reaction in each source database:
- SABIO-RK 13825: H2O + N-[(R)-3-Hydroxybutyryl]-2,3-diaminopropionyl-L-leucyl-D-leucyl-L-valyl-L-aspartyl-D-leucyl-L-leucyl-N-acetylcysteamine thioester = N-Acetylcysteamine + N-[(R)-3-Hydroxybutyryl]-2,3-diaminopropionyl-L-leucyl-D-leucyl-L-valyl-L-aspartyl-D-leucyl-L-leucine
